Organism: Homo sapiens
Modification: phosphorylation

Substrates and sites (the sources may list a subunit or partner of the modifying enzyme):
AR: Ser310 [PhosphoSite, REACH, RLIMS-P, SIGNOR; PMID 17698582, 21820033]
CDC25A: Ser40 [SIGNOR; PMID 28192398]; Ser88 [SIGNOR; PMID 28192398]
EIF3F: Ser46 [SIGNOR; PMID 19245811]; Thr119 [SIGNOR; PMID 19245811]
PAK1: Ser174 [SIGNOR; PMID 19520772]
PFKP: Ser679 [SIGNOR; PMID 28607489]
PKM: Ser37 [PhosphoSite, REACH, SIGNOR, Sparser; PMID 34185676, 28607489]
RUNX1: Ser21 [SIGNOR; PMID 21059642]; Ser276 [SIGNOR; PMID 21059642]; Ser397 [SIGNOR; PMID 21059642]
SPDEF: Ser238 [SIGNOR; PMID 26885618]; Ser242 [SIGNOR; PMID 26885618]; Ser243 [SIGNOR; PMID 26885618]

Enzyme: CCND3
Protein name: G1/S-specific cyclin-D3